ACTR1B (ARP1 actin-related protein 1 homolog B, centractin beta (yeast))
Signalling relations curated in SPIKE. Organism: Homo sapiens.

- Interacts with: CHD3 (IP) [PMID 16169070]; DCTN1 [PMID 12857853]; ACTR10 [PMID 12857853]